Reaction: ATP + 5-Fluorodeoxyuridine <-> ADP + 5-Fluorodeoxyuridine 5'-phosphate (SABIO-RK)
MetaNetX Reaction: MNXR131417

Homo sapiens: thymidine kinase (EC 2.7.1.21), TK2 (O00142). Source: Diverging Substrate Specificity of Pure Human Thymidine Kinases 1 and 2 Against Antiviral Dideoxynucleosides (PMID 2026611).
  - 5-Fluorodeoxyuridine + ATP => 5-Fluorodeoxyuridine 5'-phosphate + ADP; tissue spleen; rate law Michaelis-Menten; pH 8, 22 °C; Vmax/Km(5-Fluorodeoxyuridine) 10.23 l g^-1 s^-1, Vmax 7.167e-06 mol s^-1 g^-1, concentration(ATP) 0.0025 M, concentration(5-Fluorodeoxyuridine) 0 to 1e-05 M, Km(5-Fluorodeoxyuridine) 7e-07 M
Homo sapiens: thymidine kinase (EC 2.7.1.21), TK1 (P04183). Source: Diverging Substrate Specificity of Pure Human Thymidine Kinases 1 and 2 Against Antiviral Dideoxynucleosides (PMID 2026611).
  - 5-Fluorodeoxyuridine + ATP => 5-Fluorodeoxyuridine 5'-phosphate + ADP; tissue lymphocyte; rate law Michaelis-Menten; pH 8, 22 °C; concentration(ATP) 0.0025 M, Vmax/Km(5-Fluorodeoxyuridine) 68.15 l g^-1 s^-1, Vmax 0.0001499 mol s^-1 g^-1, Km(5-Fluorodeoxyuridine) 2.2e-06 M, concentration(5-Fluorodeoxyuridine) 0 to 1e-05 M